Adult-Onset Idiopathic Torsion Dystonias
Organism: Homo sapiens
Source: DisGeNet, disease

Members (7):
ALDH5A1, GLRA1, GNAL, KMT2B, PRKRA, THAP1, TOR1A